Target family: Dyrk2 subfamily
Class: enzyme

Members:
dual specificity tyrosine phosphorylation regulated kinase 2: DYRK2 (dual specificity tyrosine phosphorylation regulated kinase 2)
dual specificity tyrosine phosphorylation regulated kinase 3: DYRK3 (dual specificity tyrosine phosphorylation regulated kinase 3)